ethion
Homo sapiens, Comparative Toxicogenomics Database, MeSH C100038

Ethion results in increased activity of protein:
- ESR1, ESR2 (PMID 15064155)
- NR1I3 (PMID 28927721)

Ethion metabolite affects the activity of protein:
- TP53 (PMID 35435491)

Interactions in context:
- Dihydrotestosterone inhibits the reaction [ethion results in increased activity of AR protein] (PMID 15064155)
- [Chlorfenvinphos co-treated with ethion co-treated with Linuron] results in increased expression of CYP3A4 mRNA (PMID 25028461)
- [Chlorfenvinphos co-treated with ethion co-treated with Linuron] results in increased activity of NR1I2 protein (PMID 25028461)
- ethion binds to and results in increased activity of NR1I2 protein (PMID 21115097)
